diazepinone riboside
Homo sapiens, Comparative Toxicogenomics Database, MeSH C074608

Interactions in context:
- diazepinone riboside binds to and results in decreased activity of CDA protein (PMID 15689149)
